Relations of Homo sapiens CLDN11 in Comparative Toxicogenomics Database, through Pathway Commons
Gene-to-gene relations here were derived automatically, often by joining two papers through a shared chemical. They need not mean that one gene acts on the other.

CLDN11 has its expression controlled by NOG [PMID 27188386]; SETD2 [PMID 37147272].
CLDN11 is affected by 2,3,7,8-tetrachlorodibenzodioxine [PMID 21998131]; 2-palmitoylglycerol [PMID 37199045]; 3,4-dichloroaniline [PMID 24172598]; 4,4'-sulfonyldiphenol [PMID 31601247]; Arsenic [PMID 35994080]; Arsenic Trioxide [PMID 22521957]; CGP 52608 [PMID 28238834]; Copper [PMID 20971185]; Resveratrol [PMID 23557933]; acrolein [PMID 32699268]; all-trans-retinoic acid [PMID 21934132]; alpha-pinene [PMID 32699268]; aristolochic acid A [PMID 33212167]; benzo[a]pyrene [PMID 27901495]; bisphenol A [PMID 31601247]; caffeine [PMID 35688186]; calcitriol [PMID 26485663]; cobalt dichloride [PMID 19320972]; cocaine [PMID 18357522]; crocidolite asbestos [PMID 37147272]; cyclosporin A [PMID 25562108]; dexamethasone [PMID 25047013]; dicrotophos [PMID 28302478]; diethylstilbestrol [PMID 36621641]; diuron [PMID 24172598].
CLDN11 is affected by dorsomorphin [PMID 27188386]; entinostat [PMID 27188386]; fulvestrant [PMID 31601247]; ivermectin [PMID 32959892]; mercury dibromide [PMID 26272509, 27188386]; methylmercury chloride [PMID 28001369]; nickel atom [PMID 25583101]; nickel sulfate [PMID 22714537]; ozone [PMID 32699268]; phenylmercury acetate [PMID 26272509, 27188386]; sodium arsenite [PMID 25493608]; tetracycline [PMID 28882639]; trichostatin A [PMID 24935251]; valproic acid [PMID 23179753, 23527032, 24383497, 24935251, 25979313, 26272509 and 3 more]; volatile organic compound [PMID 32699268].
CLDN11 is in a complex with RORA.